Pathway: lipid IV(A) biosynthesis
Organism: Acinetobacter baylyi (strain ATCC 33305 / BD413 / ADP1)

Class: Glycolipid biosynthesis

Sub-pathway: lipid IV(A) from (3R)-3-hydroxytetradecanoyl-[acyl-carrier-protein] and UDP-N-acetyl-alpha-D-glucosamine
Step 2 of 6: UDP-3-O-acyl-N-acetylglucosamine deacetylase, gene lpxC (ACIAD3510), UniProt Q6F709, EC 3.5.1.108
  a UDP-3-O-[(3R)-3-hydroxyacyl]-N-acetyl-alpha-D-glucosamine + H2O = a UDP-3-O-[(3R)-3-hydroxyacyl]-alpha-D-glucosamine + acetate [RHEA:67816]
  Cofactors: Zn(2+)
  Function: Catalyzes the hydrolysis of UDP-3-O-myristoyl-N-acetylglucosamine to form UDP-3-O-myristoylglucosamine and acetate, the committed step in lipid A biosynthesis.
  Evidence for the pathway: by sequence model
